gphnb (ZFIN:ZDB-GENE-070705-4)
GO-CAM causal activity model. Organism: Danio rerio.

Annotated activities:
- gphnb acts causally upstream of or within glycine receptor clustering [genetic interaction: PMID 20843816]